CRYM: innate immunity interactions
Curated in InnateDB. Organism: Homo sapiens.

CRYM interacts with EGR1 (physical association; CRYM dna). chromatin immunoprecipitation assay, prostate cancer cell line, PMID 19032775